Inhibition, cytochrome oxidase leads to Loss of olfactory function
Adverse outcome pathway 574, AOP-Wiki

Abstract:
The AOP is initiated by inhibition of cytochrome oxidase, one of the complexes that carry out oxidative phosphorylation, the main process through which cellular energy is created in the form of ATP (Kühlbrandt 2015; Cogliati et al. 2018). With sufficient inhibition, cell death can occur, particularly for cells with high energy demand like neurons (Kann and Kovács 2007; Rugarli and Langer 2012). In the nose, increases in cell death lead to loss of olfactory function due to loss of sensory cells. Loss of olfactory function includes hyposomia (reduced sense of smell), anosomia (loss of odor perception), dysomia (distorted odor perception) or paralysis (temporary loss of odor perception) in humans (Stevenson 2010; Goyak and Lewis 2021).

Events in order:
1. Molecular initiating event: Inhibition, cytochrome oxidase [molecular level]
2. Key event: Increase, Cell death [cellular level]
3. Adverse outcome: Loss of olfactory function [organ level]

Causal links:
- Inhibition, cytochrome oxidase -> Increase, Cell death (adjacent, evidence high)
- Increase, Cell death -> Loss of olfactory function (adjacent, evidence high)

Taxa (evidence): rodents (high), humans (high)
Life stages: All life stages (high)
Sex: Unspecific (high)

Background:
This AOP was developed for the purpose of bringing mechanistic information as one input into the selection of a point of departure in chemical-specific exposure limit. Based on that purpose, key events were defined and organized into hypothesized AOPs based on previously published systematic reviews on a single chemical (hydrogen sulfide); follow-up literature searches were conducted to inform the WOE assessment to include additional chemical stressors that activate the MIE (potassium cyanide, sodium azide, beta amyloid peptides).
This Adverse Outcome Pathway (AOP) was developed as part of an Environmental Protection Agency effort to represent putative AOPs from peer-reviewed literature which were heretofore unrepresented in the AOP-Wiki. The originating work for this AOP was Goyak, K.O. and Lewis, R.J. 2021. Application of adverse outcome pathway networks to integrate mechanistic data informing the choice of a point of departure for hydrogen sulfide exposure limits. Critical Reviews in Toxicology 51(3): 193-208. This publication, and the work cited within, were used create and support this AOP and its respective KE and KER pages. Empirical studies were primarily from laboratory rodents and humans.

Development strategy:
The scope of the aforementioned EPA project was limited to re-representing the AOP(s) as presented in the originating publication. The literature used to support this AOP and its constituent pages began with the originating publication and followed to the primary, secondary, and tertiary works cited therein. KE and KER page creation and re-use was determined using Handbook principles where page re-use was preferred.

Overall assessment:
1. Support for Biological Plausibility of Key Event Relationships: Is there a mechanistic relationship between KEup and KEdown consistent with established biological knowledge?
Key Event Relationship (KER) | Level of Support Strong = Extensive understanding of the KER based on extensive previous documentation and broad acceptance.
Relationship 3503: Inhibition, cytochrome oxidase leads to Increase, cell death | Strong support. The relationship between inhibition of cytochrome oxidase and increased nasal cell death is broadly accepted and supported among humans and laboratory mammal data.
Relationship 3508: Increase, cell death leads to Loss of olfactory function. | Strong support. The relationship between increased nasal cell death and loss of olfactory function is broadly accepted and supported among humans and laboratory mammal data.
Overall | Strong support. Extensive understanding of the relationships between events from empirical studies from humans and laboratory mammals.

Domain of applicability:
Life Stage: Applies to all life stages.
Sex: Applies to both males and females; not sex-specific.
Taxonomic: Primarily studied in humans and laboratory rodents. Plausible for most mammals due to similar nose architecture. Olfaction is important across the animal kingdom, with evolutionarily conserved olfactory receptor genes, receptor cell morphology, and intracellular signalling pathways (Ache and Young 2005).

Essentiality of the key events:
2. Essentiality of Key Events: Are downstream KEs and/or the AO prevented if an upstream KE is blocked?
Key Event (KE) | Level of Support Strong = Direct evidence from specifically designed experimental studies illustrating essentiality and direct relationship between key events.
KE 1840 Inhibition, cytochrome oxidase | Strong support. Inhibition of cytochrome oxidase leads to increased nasal cell death. Evidence is available from toxicant and histology studies measuring enzyme activity and nasal cell death levels. Best evidence for essentiality of inhibition of cytochrome oxidase is in toxicant and histology studies in which inhibition of cytochrome oxidase leads to increased nasal cell death, with baseline levels of nasal cell death in the absence of stressor. Cell death can be caused by many factors in biological systems.
KE 1825 Increase, cell death | Strong support. Increased nasal cell death leads to loss of olfactory function. Evidence is available from toxicant studies measuring nasal cell death and resulting loss of olfactory function. Best evidence for essentiality of increased nasal cell death is in toxicant and behavioral studies in which increased nasal cell death leads to loss of olfactory function in the ability to detect odors and respond behaviorally in laboratory mammals, with normal behavioral response to odors in the absence of stressors.
KE 2317 Loss of olfactory function | This is the final event of the AOP.
Overall | Strong support. Direct evidence from empirical studies from laboratory mammals and human cell lines for all key events.

Weight of evidence:
3. Empirical Support for Key Event Relationship: Does empirical evidence support that a change in KEup leads to an appropriate change in KEdown?
Key Event Relationship (KER) | Level of Support Strong = Experimental evidence from exposure to toxicant shows consistent change in both events across taxa and study conditions.
Relationship 3503: Inhibition, cytochrome oxidase leads to Increase, cell death | Strong support. Inhibition of cytochrome oxidase leads to increased nasal cell death. Evidence is available from toxicant and histology studies. Inhibition of cytochrome oxidase occurred earlier in the time-course of exposure than increased nasal cell death, and the concentrations that inhibited cytochrome oxidase were equal to or lower than the concentrations that increased nasal cell death. Therefore, the data support a causal relationship.
Relationship 3508: Increase, cell death leads to Loss of olfactory function | Strong support. Increased nasal cell death leads to loss of olfactory function. Evidence is available from toxicant and histology studies. Increased nasal cell death occurred earlier in the time-course of exposure than loss of olfactory function, and the concentrations that increased nasal cell death were equal to or lower than the concentrations that caused loss of olfactory function. Therefore, the data support a causal relationship.
Overall | Strong support. Evidence from empirical studies shows consistent change in both events including frequent testing in laboratory mammals, with upstream events occurring earlier in the time-course of exposure and at equal or lower concentrations than downstream events, supporting causal relationships.

Known modulating factors:
Modulating Factor (MF) | Influence or Outcome | KER(s) involved
| |

Quantitative considerations:
Current body of evidence does not support a precise understanding of how much change nor how long change in cytochrome oxidase inhibition is needed to cause a loss of olfactory function.

Potential applications:
This AOP could help support the use of an in vitro cytochrome oxidase assay to screen chemicals for potential to cause loss of olfactory function. This assay could be incorporated into tiered testing strategies, and be applied to chemicals where occupational or environmental inhalation exposures might be expected.

References:
Ache, B.W. and Young, J.M. 2005. Olfaction: Diverse Species, Conserved Principles. Neuron 48: 417–430.
Cogliati, S., Lorenzi, I., Rigoni, G., Caicci, F., and Soriano, M.E. 2018. Regulation of Mitochondrial Electron Transport Chain Assembly. Journal of Molecular Biology. 430(24):4849-4873.
Goyak, K.O. and Lewis, R.J. 2021. Application of adverse outcome pathway networks to integrate mechanistic data informing the choice of a point of departure for hydrogen sulfide exposure limits. Critical Reviews in Toxicology 51(3): 193-208.
Kann, O. and Kovács, R. 2007. Mitochondria and neuronal activity. American Journal of Physiology-Cell Physiology. 292(2):C641-C657.
Kühlbrandt, W. 2015. Structure and function of mitochondrial membrane protein complexes. BMC Biology. 13(1):89.
Rugarli, E.I. and Langer, T. 2012. Mitochondrial quality control: a matter of life and death for neurons. The EMBO Journal. 31(6):1336-1349.
Stevenson, R.J. 2010. An initial evaluation of the functions of human olfaction. Chemical Senses. 35(1): 3–20.